Ascorbate and aldarate metabolism

ModelSEED model template for archaea, version 6. Each reaction is followed by the functional roles that bring it into a model.

NAD + 2 L-Ascorbate <=> NADH + 3 H+ + 2 Ascorbate radical (rxn00071; conditional)
O2 + 2 L-Ascorbate => 2 H2O + 2 Dehydroascorbate (rxn00028; conditional)
2 GSH + Dehydroascorbate <=> L-Ascorbate + Oxidized glutathione (rxn00821; conditional)
H2O2 + L-Ascorbate <=> 2 H2O + Dehydroascorbate (rxn00444; conditional)
H2O + Dehydroascorbate <=> 2,3-Dioxo-L-gulonate (rxn03275; conditional)
GDP-mannose <=> GDP-L-galactose (rxn00643; conditional)
Phosphate + H+ + GDP-L-galactose <=> GDP + L-Galactose 1-phosphate (rxn07493; conditional)
H2O + L-Galactose 1-phosphate => Phosphate + H+ + L-Galactose (rxn07489; conditional)
NAD + L-Galactose <=> NADH + H+ + L-Galactono-1,4-lactone (rxn07490; conditional)
2 Cytochrome c3+ + L-Galactono-1,4-lactone <=> L-Ascorbate + 3 H+ + 2 Cytochrome c2+ (rxn00443; conditional)
H2O + O2 + L-Ascorbate => 2 H+ + Oxalate + Threonate (rxn00448; conditional)
NAD + Threonate <=> NADH + H+ + 3-Dehydro-L-threonate (rxn02651; conditional)
O2 + L-Inositol => H2O + H+ + Glucuronate (rxn00880; conditional)
  requires: Inositol oxygenase (EC 1.13.99.1)
NAD + L-Arabinose <=> NADH + H+ + L-Arabinono-1,4-lactone (rxn01289; conditional)
  requires: L-arabinose 1-dehydrogenase (EC 1.1.1.46)
H2O + L-Arabinono-1,4-lactone => H+ + L-Arabinonate (rxn01830; conditional)
  requires: L-arabinolactonase (EC 3.1.1.15)
L-Arabinonate => H2O + 2-Dehydro-3-deoxy-D-pentonate (rxn01828; conditional)
  requires: L-arabonate dehydratase (EC 4.2.1.25)
2-Dehydro-3-deoxy-D-pentonate <=> Pyruvate + Glycolaldehyde (rxn01307; conditional)
Pyruvate + Tartronate semialdehyde <=> 2-Dehydro-3-deoxy-D-glucarate (rxn02346; conditional)
  requires: 2-dehydro-3-deoxyglucarate aldolase (EC 4.1.2.20)
2-Dehydro-3-deoxy-D-pentonate => H2O + 2,5-Dioxopentanoate (rxn01633; conditional)
  requires: L-2-keto-3-deoxyarabonate dehydratase (EC 4.2.1.43)
H2O + L-Gulonolactone <=> H+ + Gulonate (rxn02100; conditional)
NADP + L-Gulonolactone <=> NADPH + H+ + Glucurone (rxn02278; conditional)
H2O + Glucurone <=> H+ + Glucuronate (rxn01081; conditional)
O2 + L-Gulonolactone => H2O2 + L-xylo-Hexulonolactone (rxn02279; conditional)
  requires: L-gulono-1,4-lactone oxidase (EC 1.1.3.8)
L-Ascorbate + H+ <=> L-xylo-Hexulonolactone (rxn00449; conditional)
  requires: L-gulono-1,4-lactone oxidase (EC 1.1.3.8)
2 H+ + 2 Ascorbate radical <=> L-Ascorbate + Dehydroascorbate (rxn02280; conditional)
L-Ascorbate + Protein N-pros-phosphohistidine <=> Protein histidine + L-Ascorbate 6-phosphate (rxn07486; conditional)
H2O + L-Ascorbate 6-phosphate => 3-keto-L-gulonate-6-phosphate (rxn07492; conditional)
  requires: Probable L-ascorbate-6-phosphate lactonase UlaG (EC 3.1.1.-) (L-ascorbate utilization protein G) OR L-ascorbate-6-phosphate lactonase UlaG
D-Mucic acid => H2O + 5-Dehydro-4-deoxy-D-glucarate (rxn03887; conditional)
  requires: D-galactarate dehydratase (EC 4.2.1.42)
H+ + 5-Dehydro-4-deoxy-D-glucarate => H2O + CO2 + 2,5-Dioxopentanoate (rxn01634; conditional)
  requires: 5-dehydro-4-deoxyglucarate dehydratase (EC 4.2.1.41)
GDP-mannose <=> GDP-L-gulose (rxn07487; conditional)
GDP-L-gulose <=> GDP-L-galactose (rxn07488; conditional)
H2O + UDPglucuronate <=> UDP + Glucuronate (rxn14144; conditional)
O2 + L-Galactono-1,4-lactone => H2O2 + L-Ascorbate + H+ (rxn00445; conditional)
L-Ascorbate + 2 Cytochrome c3+ <=> 2 H+ + 2 Cytochrome c2+ + Dehydroascorbate (rxn07494; conditional)
D-Glucarate => H2O + 5-Dehydro-4-deoxy-D-glucarate (rxn01989; conditional)
  requires: Glucarate dehydratase (EC 4.2.1.40) OR myo-inosose-2 dehydratase (EC 4.2.1.44)
5-Dehydro-4-deoxy-D-glucarate <=> Pyruvate + Tartronate semialdehyde (rxn01990; conditional)
  requires: 2-dehydro-3-deoxyglucarate aldolase (EC 4.1.2.20)
2 H2O + NAD + Glucurone => NADH + 3 H+ + D-Glucarate (rxn02122; conditional)
  requires: D-Glucuronolactone:NAD+ oxidoreductase (EC 1.2.1.3)
D-Glucarate => H2O + 2-Dehydro-3-deoxy-D-glucarate (rxn07845; conditional)
  requires: Glucarate dehydratase (EC 4.2.1.40)
H2O + L-Galactono-1,4-lactone <=> H+ + L-Galactonate (rxn07495; gapfilling)